Regulon: NiaR regulon
Species: Lactobacillus rhamnosus GG
Database: RegPrecise 3
Biological process: NAD biosynthesis
Effector: Niacin
Regulator family: NiaR
Regulator locus tag: LGG_00791
Regulog: NiaR - Lactobacillaceae
Regulator type: Transcription factor
Regulation mode: repressor
Size: 1 genes in 1 operons
Method: comparative genomics reconstruction; positions are relative to the first gene's start codon

Regulated operons:
- niaP. Site: TTAGGGTGTCAAGACACCTAAT at -51 (score 5.6). Genes: niaP (LGG_02281): Niacin transporter NiaP.
